Rsc1a1 (MGI:MGI:3526447)
Organism: Mus musculus
Type: Gene Ontology causal activity model

Annotated activities:
- Rsc1a1 acts causally upstream of or within negative regulation of transport [PMID 16024787]
- Rsc1a1 acts causally upstream of or within intestinal absorption [PMID 15601832]
- Rsc1a1 has protein binding; input Yrdc [PMID 16024787]
Other statements:
- Rsc1a1 (located in brush border) [PMID 15601832]
- Rsc1a1 (located in membrane) [PMID 15601832]